MRE11A-RAD50-NBN-TRF2 complex

Organism: Homo sapiens

Subunits:
Double-strand break repair protein MRE11A (MRE11A, UniProt P49959). Component of the MRN complex, which plays a central role in double-strand break (DSB) repair, DNA recombination, maintenance of telomere integrity and meiosis. The complex possesses single-strand endonuclease activity and double-strand- specific 3'-5' exonuclease activity, which are provided by MRE11A. RAD50 may be required to bind DNA ends and hold them in close proximity. This could facilitate searches for short or long regions of sequence homology in the recombining DNA templates, and may also stimulate the activity of DNA ligases and/or restrict the nuclease activity of MRE11A to prevent nucleolytic degradation past a given point. The complex may also be required for DNA damage signaling via activation of the ATM kinase. In telomeres the MRN complex may modulate t-loop formation
Nibrin (NBN, UniProt O60934). Component of the MRE11-RAD50-NBN (MRN complex) which plays a critical role in the cellular response to DNA damage and the maintenance of chromosome integrity. The complex is involved in double-strand break (DSB) repair, DNA recombination, maintenance of telomere integrity, cell cycle checkpoint control and meiosis. The complex possesses single-strand endonuclease activity and double-strand-specific 3'-5' exonuclease activity, which are provided by MRE11A. RAD50 may be required to bind DNA ends and hold them in close proximity. NBN modulate the DNA damage signal sensing by recruiting PI3/PI4-kinase family members ATM, ATR, and probably DNA-PKcs to the DNA damage sites and activating their functions. It can also recruit MRE11 and RAD50 to the proximity of DSBs by an interaction with the histone H2AX. NBN also functions in telomere length maintenance by generating the 3' overhang which serves as a primer for telomerase dependent telomere elongation. NBN is a major player in the control of intra-S-phase checkpoint and there is some evidence that NBN is involved in G1 and G2 checkpoints. The roles of NBS1/MRN encompass DNA damage sensor, signal transducer, and effector, which enable cells to maintain DNA integrity and genomic stability. Forms a complex with RBBP8 to link DNA double-strand break sensing to resection. Enhances AKT1 phosphorylation possibly by association with the mTORC2 complex.
DNA repair protein RAD50 (RAD50, UniProt Q92878), EC 3.6.-.-. Component of the MRN complex, which plays a central role in double-strand break (DSB) repair, DNA recombination, maintenance of telomere integrity and meiosis. The complex possesses single-strand endonuclease activity and double-strand-specific 3'-5' exonuclease activity, which are provided by MRE11A. RAD50 may be required to bind DNA ends and hold them in close proximity. This could facilitate searches for short or long regions of sequence homology in the recombining DNA templates, and may also stimulate the activity of DNA ligases and/or restrict the nuclease activity of MRE11A to prevent nucleolytic degradation past a given point. The complex may also be required for DNA damage signaling via activation of the ATM kinase. In telomeres the MRN complex may modulate t-loop formation.
Telomeric repeat-binding factor 2 (TERF2, UniProt Q15554). Binds the telomeric double-stranded 5'-TTAGGG-3' repeat and plays a central role in telomere maintenance and protection against end-to-end fusion of chromosomes. In addition to its telomeric DNA-binding role, required to recruit a number of factors and enzymes required for telomere protection, including the shelterin complex, TERF2IP/RAP1 and DCLRE1B/Apollo. Component of the shelterin complex (telosome) that is involved in the regulation of telomere length and protection. Shelterin associates with arrays of double-stranded 5'-TTAGGG-3' repeats added by telomerase and protects chromosome ends; without its protective activity, telomeres are no longer hidden from the DNA damage surveillance and chromosome ends are inappropriately processed by DNA repair pathways. Together with DCLRE1B/Apollo, plays a key role in telomeric loop (T loop) formation by generating 3' single-stranded overhang at the leading end telomeres: T loops have been proposed to protect chromosome ends from degradation and repair. Required both to recruit DCLRE1B/Apollo to telomeres and activate the exonuclease activity of DCLRE1B/Apollo. Preferentially binds to positive supercoiled DNA. Together with DCLRE1B/Apollo, required to control the amount of DNA topoisomerase (TOP1, TOP2A and TOP2B) needed for telomere replication during fork passage and prevent aberrant telomere topology. Recruits TERF2IP/RAP1 to telomeres, thereby participating in to repressing homology-directed repair (HDR), which can affect telomere length.